# Pseudomonas phage RNA polymerase
KEGG ortholog K26626
